chebulagic acid Metabolism 1602981862 (PW124234)

Organism: Homo sapiens
Category: Metabolic

Proteins
5'-nucleotidase (NT5E, P21589); Atrial natriuretic peptide receptor 1 (NPR1, P16066)

Compounds and other labels in the diagram
1-Methylhistidine; 	 3,5,7,9,11,13,15-Heptaoxo-hexadecanoyl-[acp];  4-methyl-5-(2-phosphonooxyethyl)thiazole; 6-Methylcoumarin;  a [histone]-L-lysine; ATP-dependent DNA helicase; DNA-directed RNA polymerase omega protein;  fused chorismate mutase T/prephenate dehydrogenase; global sRNA chaperone; HF-I, host factor for RNA phage Q β replication; Uric acid